Reaction: 4alpha-methylzymosterol (MNXM1104216) + NADPH (MNXM738702) = 3-dehydro-4alpha-methylzymosterol (MNXM1371246) + NADP(+) (MNXM5)
Not balanced or not checked.
Compounds:
- 4alpha-methylzymosterol (MNXM1104216; chebi:1949), C28H46O, charge 0, SMILES CC(C)=CCC[C@@H](C)[C@H]1CC[C@H]2C3=C(CC[C@]12C)[C@@]1(C)CC[C@H](O)[C@@H](C)[C@@H]1CC3
- NADPH (MNXM738702; chebi:57783), C21H26N7O17P3, charge -4, SMILES NC(=O)C1=CN([C@@H]2O[C@H](COP(=O)([O-])OP(=O)([O-])OC[C@H]3O[C@@H](N4C=NC5=C4N=CN=C5N)[C@H](OP(=O)([O-])[O-])[C@@H]3O)[C@@H](O)[C@H]2O)C=CC1
- 3-dehydro-4alpha-methylzymosterol (MNXM1371246; chebi:136486), C28H44O, charge 0, SMILES CC(C)=CCC[C@@H](C)[C@H]1CC[C@H]2C3=C(CC[C@]12C)[C@@]1(C)CCC(=O)[C@@H](C)[C@@H]1CC3
- NADP(+) (MNXM5; chebi:58349), C21H25N7O17P3, charge -3, SMILES NC(=O)C1=CC=C[N+]([C@@H]2O[C@H](COP(=O)([O-])OP(=O)([O-])OC[C@H]3O[C@@H](N4C=NC5=C4N=CN=C5N)[C@H](OP(=O)([O-])[O-])[C@@H]3O)[C@@H](O)[C@H]2O)=C1

The same reaction in each source database:
- BiGG: Nicotinamide adenine dinucleotide phosphate - reduced + 4Alpha-Methylzymosterol = 3 H+ + Nicotinamide adenine dinucleotide phosphate + 4 Methylzymosterol intermediate 2 C28H44O
- ModelSEED: NADP + 3 H+ + 3-Keto-4-methylzymosterol = NADPH + 4-methylzymosterol
- VMH: 3 h + Nicotinamide adenine dinucleotide phosphate + 4-Methylzymosterol intermediate 2 => Nicotinamide adenine dinucleotide phosphate - reduced + 4alpha-Methylzymosterol

Names: 3Beta-Hydroxysteroid 3-Dehydrogenase; Hydroxysteroid (17-Beta) Dehydrogenase 7; 3beta-hydroxysteroid 3-dehydrogenase
EC numbers: 1.1.1.270 (3beta-hydroxysteroid 3-dehydrogenase)
Source identifiers: BiGG HMR_1500, BiGG r1135, ModelSEED rxn07326, VMH HMR_1500, VMH r1135
MetaNetX MNXR189519
